# juvenile hormone-III synthase
EC 2.1.1.325
Class: Transferases > Transferring one-carbon groups > Methyltransferases
Systematic name: S-adenosyl-L-methionine:(2E,6E)-farnesoate O-methyltransferase
Also called: farnesoic acid methyltransferase; juvenile hormone acid methyltransferase; JHAMT

Reaction:
(1) S-adenosyl-L-methionine + (2E,6E)-farnesoate = S-adenosyl-L-homocysteine + methyl (2E,6E)-farnesoate
(2) S-adenosyl-L-methionine + juvenile hormone III acid = S-adenosyl-L-homocysteine + juvenile hormone III

Reactions in KEGG:
Farnesoic acid + S-Adenosyl-L-methionine <=> Methyl farnesoate + S-Adenosyl-L-homocysteine (R08147)
Juvenile hormone III acid + S-Adenosyl-L-methionine <=> Juvenile hormone III + S-Adenosyl-L-homocysteine (R08151)

Substrates:
S-adenosyl-L-methionine; (2E,6E)-farnesoate; juvenile hormone III acid

Products:
S-adenosyl-L-homocysteine; methyl (2E,6E)-farnesoate; juvenile hormone III

Pathways:
Insect hormone biosynthesis (map00981)
Metabolic pathways (map01100)

Comment:
The enzyme, found in insects, is involved in the synthesis of juvenile hormone III, a sesquiterpenoid that regulates several processes including embryonic development, metamorphosis, and reproduction, in many insect species.

Orthologs:
juvenile hormone-III synthase (JHAMT, K10718)
juvenile hormone-III synthase (FAMT, K22546): Arabidopsis AT3G44840, FAMT, AT3G44870

History:
EC 2.1.1.325 created 2016

References:
Shinoda T and Itoyama K. Juvenile hormone acid methyltransferase: a key regulatory enzyme for insect metamorphosis. Proc Natl Acad Sci U S A 100:11986-91 (2003) PMID:14530389
Defelipe LA et al. Juvenile hormone synthesis: "esterify then epoxidize" or "epoxidize then esterify"? Insights from the structural characterization of juvenile hormone acid methyltransferase. Insect Biochem Mol Biol 41:228-35 (2011) PMID:21195763
Van Ekert E et al. Aedes aegypti juvenile hormone acid methyl transferase, the ultimate enzyme in the biosynthetic pathway of juvenile hormone III, exhibits substrate control. J Insect Physiol 64:62-73 (2014) PMID:24657668
Van Ekert E et al. Cloning and expressing a highly functional and substrate specific farnesoic acid  o-methyltransferase from the Asian citrus psyllid (Diaphorina citri Kuwayama). FEBS Open Bio 5:264-75 (2015) PMID:25893162
